# GntR family transcriptional regulator, phosphonate transport system regulatory protein
KEGG ortholog K02043
Symbol: phnF

Functional classification:
  KEGG Orthology (KO) > Brite Hierarchies > Protein families: genetic information processing > Transcription factors
  Transcription factors > Prokaryotic type > Helix-turn-helix > GntR family

Genes in model organisms:
  Escherichia coli K-12 MG1655: phnF
  Pseudomonas aeruginosa PAO1: PA3381

Cross-references:
  COG: COG2188

References:
  Gorelik M et al. Structural characterization of GntR/HutC family signaling domain. Protein Sci 15:1506-11 (2006) doi:10.1110/ps.062146906
  Aravind L and Anantharaman V. HutC/FarR-like bacterial transcription factors of the GntR family contain a small molecule-binding domain of the chorismate lyase fold. FEMS Microbiol Lett 222:17-23 (2003) doi:10.1016/S0378-1097(03)00242-8
